# MRC1
Organism: Homo sapiens
Protein name: Macrophage mannose receptor 1

Ligands in cell-cell communication lists:
PTPRC (Receptor-type tyrosine-protein phosphatase C): listed by CellChatDB (via LIANA), CellChatDB v2, CellPhoneDB (via LIANA), CellPhoneDB v5, Cellinker (via LIANA), ConnectomeDB2025, NicheNet v2, OmniPath ligrecextra, connectomeDB2020; CD45 signalling; cell-cell contact; receptor-receptor; plasma membrane ligand; inferred from the human pair; PMID 27601670, 10575006
PSAP (Prosaposin): listed by ConnectomeDB2025; inferred from the human pair; PMID 9707421